# bifunctional diacylglycerol cholinephosphotransferase/ethanolaminephosphotransferase  (Ethanolaminephosphotransferase 1, EPT1, UniProt Q9C0D9)

Organism: Homo sapiens
EC: 2.7.8.1

## Function
Catalyzes phosphatidylethanolamine biosynthesis from CDP-ethanolamine. It thereby plays a central role in the formation and maintenance of vesicular membranes. Involved in the formation of phosphatidylethanolamine via 'Kennedy' pathway.

## Reactions catalysed
1-O-Hexadecyl-2-palmitoyl-sn-glycerol + CDP-ethanolamine => Cytidine monophosphate + 1-hexadecyl-2-palmitoyl-glycero-3-phosphoethanolamine 
DG(16:0/16:0/0:0) + CDP-ethanolamine => Cytidine monophosphate + Hydrogen Ion + PE(16:0/16:0)